ModelSEED biochemistry: reactions without an EC number (Primary Database) (part 44 of 108)

21104 reactions.

GDP-N-acetyl-D-glucosamine => H2O + GDP-2-acetamido-2,6-dideoxy-alpha-D-xylo-hexos-4-ulose
  unnamed reaction, rxn47911; dG'0 -13.2 +/- 0.5 kcal/mol (eQuilibrator); MetaCyc RXN-12233
UDPglucuronate + Soyasapogenol A <=> UDP + H+ + soyasapogenol A 3-O-beta-glucuronate
  soyasapogenol A glucuronosyltransferase, rxn47913; dG'0 -0.6 +/- 0.6 kcal/mol (eQuilibrator); MetaCyc RXN-14287
H2O + D-firefly luciferyl-CoA => CoA + H+ + Photinus luciferin
  unnamed reaction, rxn47914; dG'0 -6.9 +/- 0.4 kcal/mol (eQuilibrator); MetaCyc RXN-18840
UDP-glucose + N-(4-hydroxy-1H-indol-3-yl)formamide => UDP + H+ + 4-O-beta-D-glucosyl-indol-3-yl formamide
  unnamed reaction, rxn47917; dG'0 -18.4 +/- 0.5 kcal/mol (eQuilibrator); MetaCyc RXN-19580
S-Adenosyl-L-methionine + 1-Caffeoyl-beta-D-glucose <=> S-Adenosyl-homocysteine + H+ + 1-Feruloyl-D-glucose
  caffeoylglucose 3-methyltransferase, rxn47918; MetaCyc RXN-15537
GDP-beta-L-fucose + Type-2-A-antigen <=> GDP + H+ + Antigen-ALey
  unnamed reaction, rxn47919; MetaCyc RXN-18250
O2 + H+ + dithioholothin => H2O2 + 6-amino-4H-[1,2]dithiolo[4,3-b]pyrrol-5-one
  unnamed reaction, rxn47920; MetaCyc RXN-16869
O2 + reduced krill luciferin <=> H2O + hn + oxidized krill luciferin
  unnamed reaction, rxn47921; MetaCyc RXN-18838
UDP-glucose + 1-(3,4-dihydroxyphenyl)-3-(2,4,6-trihydroxyphenyl)propane-1,3-dione => UDP + H+ + 1-(3,4-dihydroxyphenyl)-3-(3-C-glucosyl-2,4,6-trihydroxyphenyl)propane-1,3-dione
  unnamed reaction, rxn47922; dG'0 -14.2 +/- 0.7 kcal/mol (eQuilibrator); MetaCyc RXN-14079
ATP + Palmitate <=> ADP + palmitoyl phosphate
  unnamed reaction, rxn47923; MetaCyc RXN-19812
ATP <=> ADP + Phosphate + Deoxy-Ribonucleoside-Monophosphates
  unnamed reaction, rxn47924; MetaCyc RXN-17307; not balanced as written (MI:C:5/H:9/O:7/P:1/R:1|CI:-3)
O2 + Reduced flavin + cytoglobosin D <=> H2O + H+ + Flavin + 20-dihydro-chaetoglobosin A
  unnamed reaction, rxn47925; MetaCyc RXN-16188
NADP + (3R,4R)-3-[(1R)-1-hydroxy-6-methylheptyl]-4-(hydroxymethyl)oxolan-2-one <=> NADPH + H+ + 2-isocapryloyl-3R-hydroxymethyl-gamma-butyrolactone
  unnamed reaction, rxn47926; dG'0 6.3 +/- 0.3 kcal/mol (eQuilibrator); MetaCyc RXN-18647
L-Threonine + 2-acetamido-2-deoxy-beta-uronatemannosyl-(beta1->4)-2,3-diacetamido-2,3-dideoxy-beta-D-uronateglucosyl-(1->3)-N-acetyl-alpha-D-glucosaminyl-(C55 omega-saturated dolichyl phosphate) <=> H2O + 6-(L-threonyl)-2-acetamido-2-deoxy-beta-uronatemannosyl-(1->4)-2,3-diacetamido-2,3-dideoxy-beta-D-uronateglucosyl-(1->3)-N-acetyl-alpha-D-glucosaminyl-(C55 omega-saturated dolichyl phosphate)
  unnamed reaction, rxn47927; MetaCyc RXN-16572
S-Adenosyl-L-methionine + a trans-delta18-37-methoxy-20,38-dimethyl-C58:1-[acp] <=> S-Adenosyl-homocysteine + H+ + a trans-methoxy-C60-meroacyl-[acp]
  trans-delta18-37-hydroxy-38-methyl-C58:1-[acp] reductase, rxn47931; MetaCyc RXN1G-3256; not balanced as written (CI:2)
O2 + Reduced flavin + 4-coumaroyl-4'-hydroxyphenyllactate <=> H2O + H+ + Flavin + caffeoyl-4'-hydroxyphenyllactate
  unnamed reaction, rxn47932; MetaCyc RXN-7628
S-Adenosyl-L-methionine + O-methyl-4-O-[2,4-di-O-methyl-alpha-L-fucopyranosyl-(1->3)-alpha-L-rhamnopyranosyl-(1->3)-2-O-methyl-alpha-L-rhamnopyranosyl]-hydroxybenzoate <=> S-Adenosyl-homocysteine + H+ + O-methyl-4-O-[2,3,4-tri-O-methyl-alpha-L-fucopyranosyl-(1->3)-alpha-L-rhamnopyranosyl-(1->3)-2-O-methyl-alpha-L-rhamnopyranosyl]-hydroxybenzoate
  unnamed reaction, rxn47933; MetaCyc RXN-17283
3-ADON <=> DON
  unnamed reaction, rxn47934; MetaCyc RXN-17047; not balanced as written (MI:C:-2/H:-2/O:-1)
Pyruvate + H+ + Alk-2-enals <=> CO2 + CPD-16987
  unnamed reaction, rxn47936; MetaCyc RXN-15766
N-ACETYL-BETA-D-GLUCOSAMINYL-13-ETCETERA + UDP-D-galactopyranose <=> UDP + H+ + i-Antigens
  unnamed reaction, rxn47938; MetaCyc RXN-15276
CMP-N-acetylneuraminate + Ganglioside-GT1c <=> CMP + H+ + Ganglioside-GQ1c
  unnamed reaction, rxn47939; MetaCyc RXN-18296; Rhea 47588, 47589, 47590, 47591
NADPH + H+ + 2-trans, 4-trans-undecadienoyl-CoA => NADP + (3E)-undec-3-enoyl-CoA
  unnamed reaction, rxn47940; dG'0 -15.5 +/- 0.4 kcal/mol (eQuilibrator); MetaCyc RXN-14790
NADP + H+ + 2 e- <=> NADPH
  unnamed reaction, rxn47941; MetaCyc RXN-19772, RXN-924; not balanced as written (MI:R:-2|CI:-2)
O2 + 2-Oxoglutarate + Donor-H2 + preandiloid C <=> H2O + CO2 + Succinate + Acceptor + andiconin
  unnamed reaction, rxn47942; MetaCyc RXN-16086; not balanced as written (CPDFORMERROR)
H2O + XLXG xyloglucan oligosaccharide <=> Galactose + XXXG xyloglucan oligosaccharide
  xyloglucan XLXG oligosaccharide beta-galactosidase, rxn47944; dG'0 -1.6 +/- 0.6 kcal/mol (eQuilibrator); MetaCyc RXN-12399
O2 + 2 H+ + Methymycin + 2 Reduced-ferredoxins <=> H2O + 2 Oxidized-ferredoxins + Novamethymycin
  unnamed reaction, rxn47945; MetaCyc RXN-15109
ATP + L-Cysteine-Desulfurases + PCTMN <=> PPi + AMP + 2 H+ + Thyroglobulin-aminoacrylates + P2TMN
  unnamed reaction, rxn47946; MetaCyc RXN-19050
O2 + Indoleacetate + Donor-H2 <=> H2O + Acceptor + indole-3-glycolate
  unnamed reaction, rxn47947; MetaCyc RXN-5421; not balanced as written (CPDFORMERROR)
CoA + Tribuloside => 4-Coumaroyl-CoA + Kaempferol 3-O-glucoside
  kaempferol 3-glucoside 6"-O-coumaroyltransferase, rxn47948; dG'0 1.4 +/- 0.6 kcal/mol (eQuilibrator); MetaCyc RXN-13950
(1R)-1,2,10,10a-tetrahydrophenazine-1-carboxylate => (5aS)-5,5a-dihydrophenazine-1,6-dicarboxylate
  unnamed reaction, rxn47950; MetaCyc RXN-12020; Rhea 49896, 49897, 49898, 49899
Xyloglucans-Xylose + UDP-D-galactopyranose <=> UDP + Xyloglucans-Galactose-2
  unnamed reaction, rxn47951; MetaCyc RXN-12416; not balanced as written (MI:C:-1/H:-3|CI:-1)
butanamide => H2O + 1-cyanopropane
  unnamed reaction, rxn47952; MetaCyc RXN-14726
NADPH + O2 + H+ + 12a-deshydroxy-desmethylanthrotainin => H2O + NADP + desmethylanthrotainin
  unnamed reaction, rxn47953; MetaCyc RXN-16579
Acetyl-CoA + H+ + Malonyl-CoA + ACP <=> 2 CoA + CO2
  [acyl-carrier-protein]-S-acyl-S-malonyltransferase, rxn47954; MetaCyc RXN-15810; not balanced as written (MI:C:-15/H:-26/N:-2/O:-9/P:-1/R:-1/S:-1|CI:2)
O2 + H+ + 4alpha-formyl-4beta-methyl-5alpha-cholesta-8-en-3beta-ol + 2 FERROCYTOCHROME-B5 <=> H2O + 4alpha-carboxy-4beta-methyl-5alpha-cholesta-8-en-3beta-ol + 2 FERRICYTOCHROME-B5
  4alpha-formyl-4beta-methyl-5alpha-cholesta-8-en-3beta-ol 4-hydroxylase, rxn47955; MetaCyc RXN66-17
H2O + gypenoside XVII => D-Glucose + gypenoside LXXV
  unnamed reaction, rxn47956; dG'0 -3.2 +/- 0.4 kcal/mol (eQuilibrator); MetaCyc RXN-11134
2 DHK-OH + 3 Acceptor <=> Actinorhodin + 3 Donor-H2
  unnamed reaction, rxn47958; MetaCyc RXN-18116; not balanced as written (CPDFORMERROR)
RH + Cbi(II) <=> [corrinoid adenosyltranferase]-cob(II)inamide
  unnamed reaction, rxn47961; MetaCyc RXN-19342; not balanced as written (CI:1)
mannobiose <=> 4-O-beta-D-Mannopyranosyl-D-glucopyranose
  unnamed reaction, rxn47963; dG'0 0.0 +/- 0.0 kcal/mol (eQuilibrator); MetaCyc RXN-15344
(15R)-HPETE => H2O + 15-OxoETE
  unnamed reaction, rxn47964; MetaCyc RXN-14941; Rhea 50152, 50153, 50154, 50155
Acceptor + N-[(3R)-6-(5,6-dihydropyridin-2-yl)-7-hydroxy-8-[(2E)-1-hydroxybut-2-en-1-yl]-2-oxo-1,5-oxathiocan-3-yl]acetamide <=> H2O + Donor-H2 + N-[(3R)-8-[(2E)-but-2-enoyl]-6-(5,6-dihydropyridin-2-yl)-2-oxo-4,8-dihydro-3H-1,5-oxathiocin-3-yl]acetamide
  unnamed reaction, rxn47965; MetaCyc RXN-18630; not balanced as written (CPDFORMERROR)
(-)-Norephedrine + Acceptor <=> Cathinone + Donor-H2
  unnamed reaction, rxn47966; MetaCyc RXN-9339; not balanced as written (CPDFORMERROR)
1-Acylglycerophosphoinositol + ACYL-COA <=> CoA + L-1-phosphatidyl-inositols
  1-acyl-sn-glycero-3-phospho-D-myo-inositol acyltransferase, rxn47968; MetaCyc RXN-14248
UDPglucuronate + Wogonin <=> UDP + H+ + oroxindin
  unnamed reaction, rxn47969; dG'0 -17.5 +/- 0.5 kcal/mol (eQuilibrator); MetaCyc RXN-14060; Rhea 28322, 28323, 28324, 28325
H2O + SoxY-Thiocysteine-S-Sulfate <=> Sulfate + H+ + SoxY-S-S-Thiocysteine
  unnamed reaction, rxn47973; MetaCyc RXN-18797
Dioxindole + Acceptor <=> Isatin + Donor-H2
  unnamed reaction, rxn47975; MetaCyc RXN-3943; not balanced as written (CPDFORMERROR)
H2O + ATP + 5-2-me-oxy-2-oxo-et-ur-34-tRNA + Thiocarboxyadenylated-ThiS-Proteins <=> PPi + AMP + H+ + Thi-S + mcm5s2U-34-tRNA
  unnamed reaction, rxn47976; MetaCyc RXN-18699
Caffeoyl-CoA + pelargonidin 3-O-[2"-O-(xylosyl)] glucoside <=> CoA + pelargonidin 3-O-[2"-O-xylosyl) 6"-O-(caffeoyl) glucoside
  anthocyanidin 3-sambubioside acyltransferase, rxn47977; MetaCyc RXN-16782
O2 + Donor-H2 + CPD-17285 <=> H2O + Acceptor + CPD-17286
  unnamed reaction, rxn47980; MetaCyc RXN-8393; not balanced as written (CPDFORMERROR)
GDP-beta-L-fucose + Type-1-B-antigen <=> GDP + H+ + Type-BLeb-antigen
  unnamed reaction, rxn47981; MetaCyc RXN-18246
L-Lactate + ETR-Quinones <=> Pyruvate + ETR-Quinols
  lactate oxidation, rxn47983; MetaCyc L-LACTDEHYDROGFMN-RXN
O2 + FADH2 + 7-hydroxy-3-isocyanochromen-2-one => H2O + FAD + 6,7-dihydroxy-3-isocyanochromen-2-one
  unnamed reaction, rxn47984; MetaCyc RXN-19267
L-2-aminodecanoate => Acetyl-CoA + 4 Malonyl-CoA
  unnamed reaction, rxn47985; MetaCyc RXN-16666; not balanced as written (MI:C:-109/H:-145/N:-34/O:-91/P:-15/S:-5|CI:24)
S-Adenosyl-L-methionine + 9-N-hydroxy-L-tryptophan <=> S-Adenosyl-homocysteine + H+ + 9-N-methoxy-tryptophan
  unnamed reaction, rxn47986; MetaCyc RXN-16680
CPD-17926 <=> H+ + Bactoprenyl diphosphate + GlcNAc-1,6-anhydro-MurNAc-(L-alanyl-gamma-D-glutamyl-meso-2,6-diaminopimeloyl-D-alanine) tetrapeptide
  unnamed reaction, rxn47987; MetaCyc RXN-16687
2 NADPH + 2 H+ + 7-hydroxydodecanoyl-CoA <=> 2 NADP + CoA + dodecane-1,7-diol
  unnamed reaction, rxn47988; dG'0 -5.3 +/- 0.6 kcal/mol (eQuilibrator); MetaCyc RXN-16408
H2O + 8-methylthiooctylhydroximoyl-cysteinylglycine <=> Glycine + S-8-methylthiooctylhydroximoyl-L-cysteine
  unnamed reaction, rxn47990; dG'0 -2.4 +/- 0.6 kcal/mol (eQuilibrator); MetaCyc RXN-19590
H2O + 1-(6-sulfo-alpha-D-quinovosyl)glycerol <=> Glycerol + sulfoquinovose
  unnamed reaction, rxn47991; dG'0 -2.6 +/- 0.6 kcal/mol (eQuilibrator); MetaCyc RXN-17701
Solanidine + UDP-D-galactopyranose <=> UDP + H+ + beta-D-Galactopyranoside, (3beta)-solanid-5-en-3-yl
  unnamed reaction, rxn47992; dG'0 -1.5 +/- 0.5 kcal/mol (eQuilibrator); MetaCyc RXN-8875
O2 + Linolenate + Reduced flavin <=> H2O + H+ + Flavin + 12,13-epoxyoctadeca-9,15-dienoate
  unnamed reaction, rxn47993; MetaCyc RXN-12138
Peroxynitrite => Nitrate
  unnamed reaction, rxn47994; MetaCyc RXN-18723; Rhea 63116, 63117, 63118, 63119
Protein-L-Asparagine + CPD-18076 <=> H+ + Dolichyl diphosphate + CPD-18077
  unnamed reaction, rxn47995; MetaCyc 2.4.1.119-RXN
O2 + H+ + 3beta-Hydroxy-4beta-methyl-5alpha-cholest-7-ene-4alpha-carbaldehyde + 2 FERROCYTOCHROME-B5 <=> H2O + 3beta-Hydroxy-4beta-methyl-5alpha-cholest-7-ene-4alpha-carboxylate + 2 FERRICYTOCHROME-B5
  methylsterol monooxygenase, rxn47996; MetaCyc RXN-6269
O2 + 2 H+ + Cholesterol + 2 Reduced-adrenal-ferredoxins <=> H2O + 22beta-Hydroxycholesterol + 2 Oxidized-adrenal-ferredoxins
  unnamed reaction, rxn47997; MetaCyc RXN-7875
H2O + 3-Hydroxybutanoyl-CoA => CoA + H+ + (R)-3-Hydroxybutanoate
  unnamed reaction, rxn47998; dG'0 -9.7 +/- 0.6 kcal/mol (eQuilibrator); MetaCyc RXN-14255
O2 + H+ + Cl- + FADH2 + melleolide F => 2 H2O + FAD + 6'-chloromelleolide F
  unnamed reaction, rxn47999; MetaCyc RXN-18831; Rhea 67160, 67161, 67162, 67163
O2 + Reduced flavin + FLAVANONES <=> H2O + Flavin + 3-Hydroxy-Flavanones
  flavonone 3'-hydroxylase, rxn48000; MetaCyc RXN-7783; not balanced as written (MI:R:-1|CI:-1)
3 O2 + 3 Reduced flavin + 20,21-diprenylterpendole J <=> 4 H2O + 3 H+ + 3 Flavin + lolitrem E
  20,21-diprenylterpendole J oxidase, rxn48001; MetaCyc RXN-15963
H2O + 4-hydroxybenzoate 1-phenylethylidene <=> H+ + 4-Hydroxybenzoate + acetophenone hydrazone
  unnamed reaction, rxn48002; MetaCyc RXN-16459
8-O-methylfusarubinaldehyde => 8-O-methyl-13-carboxynorjavanicin
  unnamed reaction, rxn48003; MetaCyc RXN-16864; not balanced as written (MI:H:-3/O:3|CI:-1)
NADH + O2 + H+ + (2-hydroxy-1H-indol-3-yl)acetate => H2O + NAD + 3-OH-2-oxindole-3-acetate
  unnamed reaction, rxn48004; MetaCyc RXN-3941
H+ + 2 e- + NAD-P-OR-NOP <=> NADH-P-OR-NOP
  unnamed reaction, rxn48006; MetaCyc RXN-16333; not balanced as written (MI:R:-2|CI:-2)
S-Adenosyl-L-methionine + (4S,4aS,12aS)-3,10,11,12a-tetrahydroxy-6-methyl-4-(methylamino)-1,12-dioxo-4a,5-dihydro-4H-tetracene-2-carboxamide <=> S-Adenosyl-homocysteine + H+ + Anhydrotetracycline
  unnamed reaction, rxn48008; MetaCyc RXN-17978; Rhea 50768, 50769, 50770, 50771
Farnesyldiphosphate => PPi + (+)-alpha-amorphene
  unnamed reaction, rxn48009; MetaCyc RXN-18852
H2O + 2-acetamido-3-[(4-hydroxy-1-oxononan-3-yl)sulfanyl]propanoate <=> Acetate + 4-hydroxy-2-nonenal-[L-Cys] conjugate
  unnamed reaction, rxn48010; dG'0 -2.8 +/- 0.6 kcal/mol (eQuilibrator); MetaCyc RXN-13679
O2 + Reduced flavin + 30-hydroxyobtusifoliol <=> 2 H2O + H+ + Flavin + 30-oxoobtusifoliol
  unnamed reaction, rxn48011; MetaCyc RXN-19832
9-{[(2E)-4-[(2S,4R,5R)-4,5-dihydroxy-5-[(2E,4R,5S)-5-hydroxy-4-methylhex-2-en-1-yl]-3-oxooxan-2-yl]-3-methylbut-2-enoyl]oxy}nonanoate => H2O + deoxymupirocin C
  unnamed reaction, rxn48012; dG'0 -15.7 +/- 0.7 kcal/mol (eQuilibrator); MetaCyc RXN-19875
O2 + Zeaxanthin => (3S)-3-Hydroxycyclocitral + 3beta-hydroxy-8'-apo-beta-carotenal
  unnamed reaction, rxn48013; MetaCyc RXN-15979; Rhea 43592, 43593, 43594, 43595
Donor-H2 + 3,8,9,10-tetrahydroxy-urolithin <=> H2O + Acceptor + 3,8,9-trihydroxy-urolithin
  unnamed reaction, rxn48014; MetaCyc RXN-19215; not balanced as written (CPDFORMERROR)
4-Bromophenol + 2-pyrone-6-carboxylate => (2Z,4E)-2-hydroxy-6-oxo-(4-bromophenoxy)-hexa-2,4-dienoate
  unnamed reaction, rxn48015; MetaCyc RXN-17345
H2O + GlcNAc-(1->4)-MurNAc-pentapeptide-diphosphoundecaprenol + CPD-19310 <=> 2 H+ + Bactoprenyl diphosphate + di-trans,poly-cis-Undecaprenyl phosphate + Rbo-P-Teichoic-Bacillus-peptidoglycan
  unnamed reaction, rxn48016; MetaCyc RXN-18030
NADPH + H+ + 2,4-Dinitrophenol <=> NADP + 2,4-dinitrophenol hydride sigma-complex
  unnamed reaction, rxn48017; MetaCyc RXN-16304
O2 + (4Z,7Z,10Z,13Z,15E,17S,19Z)-17-hydroxydocosa-4,7,10,13,15,19-hexaenoate => (4S,5E,7Z,10Z,13Z,15E,17S,19Z)-4-hydroperoxy-17-hydroxydocosa-5,7,10,13,15,19-hexaenoate
  unnamed reaction, rxn48019; MetaCyc RXN66-512
Malonyl-acyl-carrierprotein- + a cis,cis-delta13,25-C44:2-[acp] <=> CO2 + ACP + a cis,cis-delta15,27-3-oxo-C46:2-[acp]
  cis,cis-delta15,27-3-oxo-C46:2-[acyl-carrier protein] synthase, rxn48020; MetaCyc RXN1G-424
H2O + (2,3-dihydroxybenzoylserine)3 => H+ + 2,3-Dihydroxy-N-benzoyl-L-serine + (2,3-dihydroxybenzoylserine)2
  unnamed reaction, rxn48021; dG'0 -6.9 +/- 0.6 kcal/mol (eQuilibrator); MetaCyc RXN-14478
H+ + (4E,9R,11R)-9,11-dihydroxy-2,4-dimethyl-3-oxodotriacont-4-enoate => CO2 + (4E)-9,11-dihydroxy-4-methyldotriacont-4-en-3-one
  unnamed reaction, rxn48022; MetaCyc RXN-17266
ATP + Donor-H2 + Sulfurated-Sulfur-Acceptors + Thi-S <=> PPi + AMP + Acceptor + Thiocarboxyadenylated-ThiS-Proteins + Unsulfurated-Sulfur-Acceptors
  unnamed reaction, rxn48023; MetaCyc RXN-18666; not balanced as written (CPDFORMERROR)
H2O + 3-oxohexadecanoyl-acp <=> H+ + ACP + 3-keto palmitic acid
  3-oxo-hexadecanoyl-ACP hydrolase, rxn48024; MetaCyc RXN-15282
2-OH-3-Methyl-Saturated-Fatty-Acyl-CoA <=> Formyl-CoA + 2-Me-Branched-234-Sat-FALD
  2-hydroxy-3-methyl-branched fatty acyl-CoA lyase, rxn48025; MetaCyc RXN66-471; not balanced as written (MI:C:1/H:2)
O2 + Reduced flavin + 9beta-Pimara-7,15-dien-19-al <=> H2O + 2 H+ + Flavin + 9beta-Pimara-7,15-dien-19-oate
  (-)-9beta-pimara-7,15-dien-19-al monooxygenase, rxn48026; MetaCyc RXN-12882
NADPH + H+ => NADP + GLCN
  unnamed reaction, rxn48028; dG'0 -172.4 +/- 1.6 kcal/mol (dGPredictor); MetaCyc RXN-14367; not balanced as written (MI:C:-6/H:-9/O:-7|CI:1)
2-oxooctanoate => Acetyl-CoA + 3 Malonyl-CoA
  unnamed reaction, rxn48029; MetaCyc RXN-16672; not balanced as written (MI:C:-87/H:-120/N:-28/O:-71/P:-12/S:-4|CI:18)
UDP-N-acetyl-beta-L-rhamnosamine <=> UDP-N-acetyl-beta-L-quinovosamine
  unnamed reaction, rxn48030; dG'0 0.0 +/- 0.0 kcal/mol (eQuilibrator); MetaCyc RXN-14764
O2 + L-Tyrosine + FADH2 => H2O + FAD + L-Dopa
  unnamed reaction, rxn48031; MetaCyc RXN-14990
NADH + O2 + H+ + 2-Halobenzoate <=> NAD + CO2 + Catechol + Halide
  unnamed reaction, rxn48033; MetaCyc RXN-13706; not balanced as written (CI:1)
1-Palmitoylglycerol 3-phosphate + Myristoyl-ACPs <=> ACP + 1-palmitoyl-2-myristoyl phosphatidate
  unnamed reaction, rxn48034; MetaCyc RXN-17024
NADP + 3beta,12alpha-dihydroxy-5beta-cholan-24-oate <=> NADPH + H+ + 12alpha-hydroxy-3-oxo-5beta-cholan-24-oate
  unnamed reaction, rxn48035; dG'0 2.2 +/- 0.4 kcal/mol (eQuilibrator); MetaCyc RXN-17387; Rhea 47488, 47489, 47490, 47491
2 H2O + RNASE-R-DEGRADATION-SUBSTRATE-RNA <=> 5'-Phosphodinucleotide + 2 Nucleoside-Monophosphates
  unnamed reaction, rxn48036; MetaCyc RXN0-7023; not balanced as written (CPDFORMERROR)
O2 + 4-amino-3-hydroxybenzoate => (2Z,4Z)-2-amino-5-carboxymuconate-6-semialdehyde
  unnamed reaction, rxn48037; MetaCyc RXN-13134
O2 + H+ + 1,6-dihydro-beta-NAD => NAD + H2O2
  unnamed reaction, rxn48038; MetaCyc RXN-16774; Rhea 47996, 47997, 47998, 47999
5-O-phosphono-beta-D-ribofuranose <=> ribose-5-phosphate
  unnamed reaction, rxn48039; dG'0 -0.1 +/- 0.4 kcal/mol (eQuilibrator); MetaCyc RXN-15346
O2 + Glyceocarpin + Reduced flavin <=> 2 H2O + H+ + Glyceollin III + Flavin
  unnamed reaction, rxn48040; MetaCyc RXN-4513
H+ + Farnesyldiphosphate + 12-ethyl-8-isobutylbacteriochlorophyllide c <=> PPi + 12-ethyl-8-isobutylbacteriochlorophyll c
  unnamed reaction, rxn48041; MetaCyc RXN-17448
NADPH + O2 + H+ + 8-O-methyl-5-hydroxy-fusarubinaldehyde => H2O + NADP + 8-O-methyl-5,10-dihydroxy-fusarubinaldehdye
  unnamed reaction, rxn48043; MetaCyc RXN-16860
Anthranilyl-CoA + L-Cysteine-Desulfurases <=> CoA + anthraniloyl-PqsD
  unnamed reaction, rxn48045; MetaCyc RXN-17709
3-phosphoadenylylsulfate + Indoxyl <=> Adenosine 3-5-bisphosphate + H+ + indol-3-yl sulfate
  unnamed reaction, rxn48046; MetaCyc RXN-15587
O2 + Sitosterol + Reduced flavin <=> 2 H2O + H+ + Stigmasterol + Flavin
  unnamed reaction, rxn48047; MetaCyc RXN-4243
O2 + FMNH2 + DBTO => H2O + FMN + DBTO2
  unnamed reaction, rxn48049; MetaCyc RXN-622; Rhea 49080, 49081, 49082, 49083
H2O + NADP + CPD-10359 <=> NADPH + H+ + CPD-11512
  unnamed reaction, rxn48050; MetaCyc RXN-10692
O2 + Gentisyl alcohol => H2O + 5,6-epoxygentisylquinone
  unnamed reaction, rxn48052; MetaCyc RXN-15481
Dopamine + protoemetine => H2O + 7'-O-demethylcephaeline
  unnamed reaction, rxn48053; MetaCyc RXN-13794
O2 + Reduced flavin + N-hydroxyhexahomomethioniate <=> H2O + H+ + Flavin + N,N-dihydroxyhexahomomethioniate
  unnamed reaction, rxn48054; MetaCyc RXN-12990
ATP + H+ + CPD-20905 <=> Triphosphate + B12-Corrinoid-Adenosyltranferase
  unnamed reaction, rxn48055; MetaCyc COBALADENOSYLTRANS-RXN
O2 + 2 H+ + 1-(9Z,12Z-octadecadienoyl)-2-hexadecanoyl-3-O-beta-D-galactosyl-sn-glycerol + 2 Reduced-ferredoxins <=> 2 H2O + 1-(9Z,12Z-octadecadienoyl)-2-(7Z-hexadecenoyl)-3-O-beta-D-galactosyl-sn-glycerol + 2 Oxidized-ferredoxins
  unnamed reaction, rxn48056; MetaCyc RXN-8304
Oryzalexin A + NAD-P-OR-NOP <=> H+ + NADH-P-OR-NOP + oryzalexin C
  unnamed reaction, rxn48057; MetaCyc RXN-15467
NADP + CPD-11512 <=> NADPH + H+ + 2R-3R-Dihydroflavonols
  unnamed reaction, rxn48059; MetaCyc RXN-17678; Rhea 54444, 54445, 54446, 54447
H2O + DNA-with-mismatch <=> Uracil + DNA-containing-a-Apyrimidinic-Sites
  unnamed reaction, rxn48061; MetaCyc RXN-11048; not balanced as written (CPDFORMERROR)
O2 + 2 H+ + 2-Deoxyecdysone + 2 Reduced-adrenal-ferredoxins <=> H2O + Ecdysone + 2 Oxidized-adrenal-ferredoxins
  unnamed reaction, rxn48064; MetaCyc RXN-14679
O2 + Betulin + Reduced flavin <=> 2 H2O + H+ + Flavin + betulin aldehyde
  unnamed reaction, rxn48065; MetaCyc RXN-13498
O2 + 2 H+ + 2 Reduced-ferredoxins + 1-Oleoyl-L-Phosphatidate <=> 2 H2O + 2 Oxidized-ferredoxins + 1-Linoleoyl-L-Phosphatidate
  unnamed reaction, rxn48066; MetaCyc RXN-16068
2-Oxoglutarate + UDP-2-amino-4-acetamido-2,4,6-trideoxy-beta-L-idopyranose <=> L-Glutamate + UDP-2-acetamido-2,6-dideoxy-beta-L-arabino-hexos-4-ulose
  unnamed reaction, rxn48067; dG'0 -6.6 +/- 0.6 kcal/mol (eQuilibrator); MetaCyc RXN-17082
RIBOSE => 2 H2O + H+ + 4-hydroxy-5-methyl-3-2H-furanone
  unnamed reaction, rxn48068; MetaCyc RXN-18819
Harmaline + Acceptor <=> Harmine + Donor-H2
  unnamed reaction, rxn48069; MetaCyc RXN-9318; not balanced as written (CPDFORMERROR)
H2O + 2 Myristoyl-CoA <=> 2 CoA + H+ + (2R)-2-dodecyl-3-oxohexadecanoate
  unnamed reaction, rxn48070; dG'0 -0.5 +/- 0.7 kcal/mol (eQuilibrator); MetaCyc RXN-18551
H2O2 + 2 2-imino-3-(indol-3-yl)propanoate => 2 H2O + N-[2-(carboxylatoamino)-1,2-bis(1H-indol-3-yl)ethyl]carbamate
  unnamed reaction, rxn48071; MetaCyc RXN-18167; Rhea 51036, 51037, 51038, 51039
NH3 + L-Glutamate5-semialdehyde => H2O + (2S)-2-amino-5-iminopentanoate
  unnamed reaction, rxn48074; MetaCyc RXN-17533
ATP + H+ + Long-Chain-Fatty-Acids <=> PPi + Long-chain-fatty-acyl-AMPs
  unnamed reaction, rxn48076; MetaCyc RXN-17251
O2 + alpha-Cyclopiazonate + Reduced flavin <=> H2O + H+ + Flavin + 2-oxocyclopiazonate
  unnamed reaction, rxn48077; MetaCyc RXN-15836
H2O + O2 + CPD-20305 <=> H2O2 + L-Cysteine + CPD-20303
  unnamed reaction, rxn48079; MetaCyc RXN-18932
NAD + Phytol <=> NADH + H+ + 2E-phytenal
  phytol dehydrogenase, rxn48080; dG'0 6.9 +/- 0.3 kcal/mol (eQuilibrator); MetaCyc RXN66-478
ATP + L-Arginine + H+ => PPi + (L-arginyl)adenylate
  unnamed reaction, rxn48081; MetaCyc RXN-19498; Rhea 62496, 62497, 62498, 62499
5 NADPH + 10 H+ + 3 Malonyl-CoA + Behenoyl-ACPs <=> 2 H2O + 5 NADP + 5 CoA + 5 CO2 + C34-carboxyphthiodiolenone-PpsAE
  unnamed reaction, rxn48082; MetaCyc RXN-17222; not balanced as written (MI:C:50/H:70/N:14/O:38/P:6/S:2|CI:-10)
H2O + 1,2-dihexadecanoyl-sn-glycero-3-phosphocholine => H+ + Palmitate + 1-Palmitoylglycerophosphocholine
  phospholipase A2, rxn48083; MetaCyc RXN-15065; Rhea 41223, 41224, 41225, 41226
2 H2O + 2-phenylethyl cyanide => NH3 + Phenylpropanoate
  unnamed reaction, rxn48084; MetaCyc RXN-18229; Rhea 45784, 45785, 45786, 45787
H2O + Glucoerucin <=> D-Glucose + H+ + 2-[4-(methylsulfanyl)butyl]-thiohydroximate-O-sulfate
  unnamed reaction, rxn48089; MetaCyc RXN-18222; Rhea 69320, 69321, 69322, 69323
2 NADP + (+)-epiafzelechin <=> 2 NADPH + 2 H+ + Pelargonidin
  unnamed reaction, rxn48092; MetaCyc RXN-17721
S-Adenosyl-L-methionine + 5,6-dihydroxy-2-(4-hydroxyphenyl)-7-methoxy-4H-1-benzopyran-4-one <=> S-Adenosyl-homocysteine + H+ + 5,6-dihydroxy-7-methoxy-2-(4-methoxyphenyl)-4H-
  unnamed reaction, rxn48093; MetaCyc RXN-15529
O2 + Gibberellin A4 + Reduced flavin <=> H2O + H+ + Flavin + 16alpha, 17-epoxy GA4
  unnamed reaction, rxn48094; MetaCyc RXN-11385
NAD + Donor-H2 <=> H+ + Acceptor + 1,6-dihydro-beta-NAD
  unnamed reaction, rxn48095; MetaCyc RXN-16771; not balanced as written (CPDFORMERROR)
H2O + L-methionyl-glycyl-Protein <=> L-Methionine + N-terminal-glycine
  unnamed reaction, rxn48096; MetaCyc RXN-17875
2-hydroxy-4-amino butylate => H2O + Azetidyl-2-carboxylic acid
  unnamed reaction, rxn48099; MetaCyc RXN-19327
H2O + Acceptor + 4-methylquinoline <=> Donor-H2 + 4-methylquinolin-2(1H)-one
  unnamed reaction, rxn48100; MetaCyc RXN-14155; not balanced as written (CPDFORMERROR)
2 H2O + ATP + CO2 + MEK <=> 2 Phosphate + AMP + 3 H+ + 3-Oxopentanoate
  unnamed reaction, rxn48101; MetaCyc RXN-17566
L-Cysteine-Desulfurases + Perthiols <=> C15812 + Thiols
  unnamed reaction, rxn48102; MetaCyc RXN-11941; not balanced as written (MI:C:1/N:1/O:1|CI:-1)
GDP-6-deoxy-4-keto-L-ribo-heptose <=> GDP-6-deoxy-4-keto-L-xylo-heptose
  unnamed reaction, rxn48103; dG'0 0.0 +/- 0.0 kcal/mol (eQuilibrator); MetaCyc RXN-16168
S-Adenosyl-L-methionine + Methylcobalamin + 32,33,34,35-bacteriohopanetetrol <=> L-Methionine + 5'-Deoxyadenosine + cob(III)alamin + 2-methylbacteriohopane-32,33,34,35-tetrol
  unnamed reaction, rxn48104; MetaCyc RXN-13532; not balanced as written (MI:-:-1)
O2 + 2 FADH2 + 2,4,6-Trichlorophenol => H2O + 2 FAD + Cl- + 2,6-Dichlorohydroquinone
  unnamed reaction, rxn48105; MetaCyc RXN-10074
PPi + 5-carboxy-1-(5-O-phospho-beta-D-ribofuranosyl)pyridin-1-ium-3-carbonyl adenylate => ATP + H+ + P2CMN
  unnamed reaction, rxn48107; MetaCyc RXN-19043; Rhea 54760, 54761, 54762, 54763
H2O + NADP + 18-oxo-9Z-octadec-9-enoyl-CoA => NADPH + 2 H+ + 18-carboxyl oleoyl-CoA
  unnamed reaction, rxn48109; dG'0 -10.1 +/- 0.4 kcal/mol (eQuilibrator); MetaCyc RXN-2122
H2O + 4-Methoxyglucobrassicin <=> D-Glucose + H+ + 4-methoxy-3-indolylmethyl glucosinolate aglycone
  unnamed reaction, rxn48110; MetaCyc RXNQT-4359
2 H2O + ginsenoside Rb1 => 2 D-Glucose + ginsenoside F2
  unnamed reaction, rxn48113; MetaCyc RXN-14587
O2 + Heme + Reduced flavin <=> H2O + H+ + Flavin + alpha-hydroxyheme
  unnamed reaction, rxn48114; MetaCyc RXN-18341
O2 + Cholesterol + Reduced flavin <=> H2O + H+ + 7alpha-Hydroxycholesterol + Flavin
  unnamed reaction, rxn48116; MetaCyc CHOLESTEROL-7-ALPHA-MONOOXYGENASE-RXN
3-Hydroxyisovaleryl-CoA <=> H2O + Tiglyl-CoA
  3-hydroxyisovaleryl-CoA hydratase, rxn48118; dG'0 1.6 +/- 0.5 kcal/mol (eQuilibrator); MetaCyc RXN-14266
H2O => Methanol + CoM
  unnamed reaction, rxn48120; MetaCyc MTAMBARKMULTI-RXN; not balanced as written (MI:C:-3/H:-7/O:-3/S:-2|CI:1)
NADP + 24-Methylenecholesterol <=> NADPH + H+ + 5-Dehydroepisterol
  unnamed reaction, rxn48122; MetaCyc RXN-707
Malonyl-acyl-carrierprotein- + 5Z-tetradec-5-enoyl-ACPs <=> CO2 + 5 H+ + ACP + 7Z-3-oxo-hexadec-7-enoyl-ACPs
  unnamed reaction, rxn48123; MetaCyc RXN-16621; not balanced as written (CI:5)
Octanoyl-CoA + pyruvate-dehydrogenase-E2-lipoyl-carrier <=> CoA + H+ + a-pyruvate-dehydrogenase-E2-protein-Nsup
  unnamed reaction, rxn48124; MetaCyc RXN-14955
2 O2 + 2 Donor-H2 + 4,4'-diapolycopene-4-al <=> 3 H2O + 4,4'-Diapolycopenedial + 2 Acceptor
  unnamed reaction, rxn48126; MetaCyc RXN-18989; not balanced as written (CPDFORMERROR)
Myrcene + Acceptor + hemigossypolone-6-methyl ether <=> HB2 + Donor-H2
  unnamed reaction, rxn48127; MetaCyc RXN-9182; not balanced as written (CPDFORMERROR)
D-Glucose + Esculetin => H2O + Esculin
  cichoriin transglucosylase (6-O-glucosyltransferase activity), rxn48128; dG'0 -13.7 +/- 0.4 kcal/mol (eQuilibrator); MetaCyc RXN-13470
NADPH + O2 + H+ + Acetol => H2O + NADP + hydroxymethylene acetate
  unnamed reaction, rxn48129; MetaCyc RXN-17578
1-Palmitoylglycerol 3-phosphate + 16:1-delta9-CoA <=> CoA + 1-hexadecanoyl-2-(9Z-hexadecenoyl)--sn-glycerol-3-phosphate
  unnamed reaction, rxn48130; dG'0 -0.3 +/- 0.6 kcal/mol (eQuilibrator); MetaCyc RXN-17008; Rhea 37223, 37224, 37225, 37226
O2 + Reduced flavin + lolitrem E <=> 2 H2O + H+ + Flavin + lolitrem B
  unnamed reaction, rxn48133; MetaCyc RXN-15968
O2 + 5-Methylthiopentanaldoxime + Reduced flavin <=> H2O + H+ + Flavin + 5-methylthiopentanonitrile oxide
  unnamed reaction, rxn48134; MetaCyc RXN-11415
2 2,3,6-Trihydroxypyridine + 2 Acceptor <=> Blue pigment + 2 Donor-H2
  unnamed reaction, rxn48135; MetaCyc RXN-13068; not balanced as written (CPDFORMERROR)
Acetic ester + ALGINATE <=> Acetylated-Alginate
  unnamed reaction, rxn48137; MetaCyc RXN-16462; not balanced as written (MI:C:2/H:1/R:-1)
O2 + 3-methylgentisate => H+ + (2E)-2-methyl-4,6-dioxohept-2-enedioate
  unnamed reaction, rxn48138; MetaCyc RXN-16945
H2O + UDP-2,6-dideoxy-2-acetamidino-beta-L-galactose => NH3 + UDP-N-acetyl-beta-L-fucosamine
  unnamed reaction, rxn48139; MetaCyc RXN-14782; also called UDP-N-acetyl-beta-L-fucosamine amidotransferase
O2 + H+ + NADH-P-OR-NOP + 2,3,5,6,-tetramethyl-1,4-pyrazine <=> NAD-P-OR-NOP + (Z)-N,N'-(but-2-ene-2,3-diyl)diacetamide
  unnamed reaction, rxn48140; MetaCyc RXN-15015
hn + DNA-thymidine-dimer <=> 2 DNA-thymidines
  unnamed reaction, rxn48141; MetaCyc RXN-19025
UDPglucuronate + beta-D-GlcA-(1->3)-alpha-D-GalNAc-(1->6)-alpha-D-GalNAc-diphospho-ditrans,octacis-undecaprenol <=> UDP + H+ + beta-D-GlcA-(1->4)-beta-D-GlcA-(1->3)-alpha-D-GalNAc-(1->6)-alpha-D-GalNAc-diphospho-ditrans,octacis-undecaprenol
  unnamed reaction, rxn48142; dG'0 -1.7 +/- 0.6 kcal/mol (eQuilibrator); MetaCyc RXN-18067
S-Adenosyl-L-methionine + 7-deoxyloganetate <=> S-Adenosyl-homocysteine + 7-Deoxyloganetin
  7-deoxyloganetic acid methyltransferase, rxn48144; MetaCyc RXN-15238
LACT <=> 4-O-beta-D-galactopyranosyl-D-mannose
  unnamed reaction, rxn48147; dG'0 0.5 +/- 1.5 kcal/mol (dGPredictor); MetaCyc RXN-15709
7-dihydroxy-bacteriochlorophyllide-d <=> H2O + Bacteriochlorophyllide-f
  unnamed reaction, rxn48148; MetaCyc RXN-18425
H2O + all-E-geranylfarnesol => monocyclic sesterterpenediol
  unnamed reaction, rxn48150; MetaCyc RXN-15756; Rhea 66568, 66569, 66570, 66571
UDP-glucose + (+)-secoisolariciresinol <=> UDP + H+ + (+)-secoisolariciresinol monoglucoside
  unnamed reaction, rxn48152; dG'0 -3.0 +/- 0.6 kcal/mol (eQuilibrator); MetaCyc RXN-15442
Lanosterol + cis-octadec-9-enoyl-coa <=> CoA + lanosta-8,24-dien-3beta-yl (9Z)-octadec-9-enoate
  lanosterol O-acyltransferase, rxn48153; dG'0 0.2 +/- 0.6 kcal/mol (eQuilibrator); MetaCyc RXN-15132
NADPH + H+ + (2E,4E)-tetradeca-2,4-dienoyl-CoA => NADP + (3E)-tetradec-3-enoyl-CoA
  2-trans,4-trans-tetradecadienoyl-CoA reductase, rxn48154; dG'0 -15.5 +/- 0.4 kcal/mol (eQuilibrator); MetaCyc RXN-14715; Rhea 47472, 47473, 47474, 47475
Acetyl-CoA + 3-[(3aS,4S,5R,7aS)-5-hydroxy-7a-methyl-1-oxo-octahydro-1H-indene-4-carboxyl-CoA <=> CoA + 3-[(3aS,4S,5R,7aS)-5-hydroxy-7a-methyl-1-oxo-octahydro-1H-inden-4-yl]-3-oxopropanoyl-CoA
  unnamed reaction, rxn48156; dG'0 7.4 +/- 0.4 kcal/mol (eQuilibrator); MetaCyc RXN-12751
2-Aminobut-2-enoate => 1-Aminocyclopropane-1-carboxylate
  unnamed reaction, rxn48158; MetaCyc RXN-15149
H2O + 2-ACYL-GPE <=> Glycerophosphoethanolamine + Carboxylates
  unnamed reaction, rxn48159; MetaCyc RXN-19311
H+ + 1,2,3-propanetriol 1,2-dinitrate + NADH-P-OR-NOP <=> Nitrite + 2-mononitroglycerol + NAD-P-OR-NOP
  unnamed reaction, rxn48161; MetaCyc RXN-15252
Acceptor + C.p.482 <=> Donor-H2 + 2-(3-methylbut-2-enyl)-3,4-didehydro-1,2-dihydro-psi,psi-caroten-1-ol
  unnamed reaction, rxn48162; MetaCyc RXN-16703; not balanced as written (CPDFORMERROR)
NADPH + O2 + H+ + Beta-keto-Tyr-S-NovH <=> H2O + NADP + 2-OH-beta-keto-Tyr-S-NovH
  unnamed reaction, rxn48163; MetaCyc RXN-14665
UDP-glucose + dibenzoylmethane => UDP + H+ + C-glucosyl-2-hydroxyflavanone
  unnamed reaction, rxn48164; dG'0 -14.2 +/- 0.7 kcal/mol (eQuilibrator); MetaCyc RXN-11685
2 O2 + 4 H+ + Spirilloxanthin + 4 Reduced-ferredoxins <=> 3 H2O + 2-Ketospirilloxanthin + 4 Oxidized-ferredoxins
  unnamed reaction, rxn48165; MetaCyc RXN-11652
NH3 + 4-Hydroxyphenylacetaldehyde => H2O + 4-(2-iminoethyl)phenol
  unnamed reaction, rxn48167; MetaCyc RXN-15197
ATP + Nucleoside-Diphosphates <=> ADP + Nucleoside-Triphosphates
  unnamed reaction, rxn48168; MetaCyc NUCLEOSIDE-DIP-KIN-RXN
2-hydroxy-3-methylhexadecanoyl-CoA <=> Formyl-CoA + 2-methylpentadecanal
  unnamed reaction, rxn48171; MetaCyc RXN-14105; Rhea 25379, 25380, 25381, 25382
H2O + 1-dodecanoyl-sn-glycerol 3-phosphate => Phosphate + 1-Dodecanoyl-sn-glycerol
  unnamed reaction, rxn48172; dG'0 -3.6 +/- 0.3 kcal/mol (eQuilibrator); MetaCyc RXN-19708
O2 + 2 H+ + 2 FERROCYTOCHROME-B5 + CPD-17485 <=> 2 H2O + 2 FERRICYTOCHROME-B5 + CPD-17486
  unnamed reaction, rxn48173; MetaCyc RXN-16238
O2 + Apigenin dimethylether + Reduced flavin <=> H2O + H+ + Flavin + 5,6-dihydroxy-7-methoxy-2-(4-methoxyphenyl)-4H-
  unnamed reaction, rxn48175; MetaCyc RXN-14751
H2O + Acceptor + 2-{1-[(4-Amino-2-methyl-5-pyrimidinyl)methyl]-2-methyl-1,2-dihydro-3-pyridinyl}ethanol <=> Toxopyrimidine + Donor-H2 + 2-(2-methylpyridin-3-yl)ethanol
  unnamed reaction, rxn48177; MetaCyc RXN-14857; not balanced as written (CPDFORMERROR)
Glycerone-phosphate + Long-Chain-Acyl-CoAs <=> CoA + CPD-415
  unnamed reaction, rxn48179; MetaCyc 2.3.1.42-RXN
S-Adenosyl-L-methionine + Oleoyl-groups <=> S-Adenosyl-homocysteine + H+ + Lipid-dihydrosterculate
  unnamed reaction, rxn48180; MetaCyc RXN-7421
1-O-4-hydroxybenzoyl-beta-D-glucose + bisdeacylplatyconin <=> D-Glucose + H+ + delphinidin 3-O-rutinoside-7-O-(6-O-(p-hydroxybenzoyl)-glucoside)
  delphinidin3-rutinoside 7-glucoside acyltransferase, rxn48182; MetaCyc RXN-15352
Acceptor + elwesine <=> Donor-H2 + (10bS,4aR)-oxomaritinamine
  unnamed reaction, rxn48183; MetaCyc RXN-18132; not balanced as written (CPDFORMERROR)
NADPH + H+ + (4E)-9,11-dihydroxy-4-methyldotriacont-4-en-3-one => NADP + 9,11-dihydroxy-4-methyldotriacontan-3-one
  unnamed reaction, rxn48184; dG'0 -14.7 +/- 0.5 kcal/mol (eQuilibrator); MetaCyc RXN-17231
NADPH + O2 + 2 H+ + Protocatechuate + HBr => 2 H2O + NADP + 3-bromo-4,5-dihydroxybenzoate
  unnamed reaction, rxn48186; MetaCyc RXN-19112; Rhea 56372, 56373, 56374, 56375
9(S)-HPOT => Nona-2,6-dienal + 9-Oxononanoic acid
  unnamed reaction, rxn48187; MetaCyc RXN-8503
2-amino-4-hydroxy-5-phosphonopentanoate <=> H2O + 2-amino-5-phosphono-3-pentenoate
  2-amino-4-hydroxy-5-phosphonopentanoate dehydratase, rxn48189; dG'0 0.5 +/- 0.4 kcal/mol (eQuilibrator); MetaCyc RXN-15551
O2 + H+ + NADH-P-OR-NOP + 4-methyl-proline <=> H2O + NAD-P-OR-NOP + 3-hydroxy-4-methyl-L-proline
  unnamed reaction, rxn48191; MetaCyc RXN-16492
O2 + butein 4'-glucoside => H2O + Aureusidin 6-O-glucoside
  2',4,4',6'-tetrahydroxychalcone:oxygen oxidoreductase, rxn48192; MetaCyc RXN-6242
Excited-blue-fluorescent-proteins <=> hn + BFP
  unnamed reaction, rxn48193; MetaCyc RXN-18870
H2O + NH3 + GTP + METHYLENE-THF-GLU-N + tRNA-2-thiouridine34 <=> Phosphate + GDP + 3 H+ + tRNA-Containing-5AminoMe-2-ThioUrdines + DIHYDROFOLATE-GLU-N
  unnamed reaction, rxn48194; MetaCyc RXN0-7083; not balanced as written (CI:2)
H2O + 2-[(2'-methylsulfanyl)ethyl]maleate <=> 3-(2'-Methylthio)ethylmalate
  unnamed reaction, rxn48196; dG'0 0.2 +/- 0.5 kcal/mol (eQuilibrator); MetaCyc RXN-18183; Rhea 50656, 50657, 50658, 50659